Compound: Aflatoxin G1
KEGG compound C16755

## Properties
- Formula: C17H12O7
- Exact mass: 328.0583
- Mol weight: 328.27
- Type: PK

## Reactions
- O-Methylsterigmatocystin <=> Aflatoxin G1 (R10483)

## Pathways
- Aflatoxin biosynthesis (map00254)
- Metabolic pathways (map01100)
- Biosynthesis of secondary metabolites (map01110)

## Classification
- Lipids > PK  Polyketides > PK10 Aflatoxins and related substances
- Natural toxins > Fungal toxins > Mycotoxins > Aflatoxins

## Cross-references
- CAS: 1165-39-5
- PubChem: 96023279
- KNApSAcK: C00023618
- NIKKAJI: J9.339D
